L-lysine degradation IX

Organisms with evidence: Meyerozyma guilliermondii
Source: MetaCyc
The source copy stores no step order; order and directions below are inferred from shared metabolites.

Reactions in order:
1. pyruvate + L-lysine <=> L-alanine + (S)-2-amino-6-oxohexanoate (EC 2.6.1.71; LYSINE--PYRUVATE-6-AMINOTRANSFERASE-RXN)
   enzyme: L-lysine:pyruvate aminotransferase, gene not recorded; cofactors: pyridoxal 5'-phosphate; inhibited by hydroxylamine, p-chloromercuribenzoate, Mn2+, Hg2+, Fe2+, Co2+, Cu2+
2. (S)-2-amino-6-oxohexanoate <=> 1-piperideine 6-carboxylate + H2O + H+ (EC 1.2.1.31; RXN-8173; spontaneous)
   enzyme: Alpha-aminoadipic semialdehyde dehydrogenase [Homo sapiens], encoded by ALDH7A1 (P49419)
   enzyme: L-aminoadipate-semialdehyde dehydrogenase [Pseudomonas putida], encoded by amaB (Q88CC3); located in cytosol

Genes (2): ALDH7A1, amaB

Identifier: PWY-5324
Pathway class: L-lysine Degradation
Part of: superpathway of L-lysine degradation
Expected taxonomic range: Fungi
References: PMID 6801024

Summary:
Several different enzymes convert L-lysine to (S)-2-amino-6-oxohexanoate, as shown in MetaCyc pathways L-lysine degradation VI, L-lysine degradation VIII and L-lysine degradation IX.

(S)-2-amino-6-oxohexanoate spontaneously cyclizes in solution to form 1-piperideine 6-carboxylate [PMID 6801024].

A novel, inducible L-lysine:pyruvate aminotransferase has been characterized in the industrially relevant yeast Meyerozyma guilliermondii (anamorph Candida guilliermondii). This enzyme specifically uses L-lysine as amino group donor and pyruvate as amino group acceptor to produce (S)-2-amino-6-oxohexanoate and L-alanine. The organism is able to use L-lysine as a sole nitrogen source, but not as a sole carbon source. When Meyerozyma guilliermondii is grown with ammonia as the sole nitrogen source the enzyme is present in very low amounts, but it increases over 100-fold when cells are grown with L-lysine as the sole nitrogen source.

The high inducibility of L-lysine:pyruvate:aminotransferase by L-lysine, the absence of any other lysine-degrading enzyme activities in this organism, and the isolation of regulatory mutants of this enzyme that are unable to use L-lysine as sole nitrogen source, provides evidence that L-lysine:pyruvate:aminotransferase plays an important role as the first step in lysine catabolism in Meyerozyma guilliermondii [Schmidt87, Schmidt88].

Further metabolism of 1-piperideine 6-carboxylate has not been described in Meyerozyma guilliermondii, although this compound is metabolized via L-2-aminoadipate to glutarate by Pseudomonas putida (see MetaCyc pathway L-lysine degradation V).
